SynGO synapse annotation of Rpl13
GO-CAM causal activity model. Organism: Mus musculus.
Rationale: 14/5/2018 Pim rule: NAS_CPLX_2 rationale: Polyribosomes are present in dendritic spines (PMID:12165474, electron microscopy). The ribosome is the central holoenzyme in the process of "translation (GO:0006412)". RL13 is a generally accepted constituent of the ribosome that together with other ribosomal subunits contributes to the intrinsic activity of the ribosomal complex.. No functions of RL13 are known independent from the ribosomal complex. Inference to term "translation (GO:0006412)" occurs_in "postsynapse (GO:0098794:)" is trivial. C_ref CC: PMID:12165474 (dendritic spine head) P_inf CC: SynGO ID #3139 P_inf CC additional: - Biesemann et al.(2014), PMID:24413018, TableS1, prep:synapse - Bayes et al.(2012), PMID:23071613, TableS1, prep:psd - Takamori et al.(2006), PMID:17110340, TableS1, prep:sv - Collins et al.(2006), PMID:16635246, consensus, prep:psd - Distler et al.(2014), PMID:25211037, Table S1, prep:synapse - Pocklington et al.(2006), PMID:16738568, Table S1, prep:masc-complex Complex membership: RL13 protein is a fixed member of the 60S ribosomal subunit complex. - Shown in crystal structure (PMID:28138070, see Fig.1, name: eL13) - GO annotations to "structural constituent of ribosome (GO:0003735)" (ISO and IEA). Experimental description: "In-depth protein profiling of the postsynaptic density from mouse hippocampus using data-independent acquisition proteomics."

Annotated activities:
1. activity of Rpl13 [PMID 25211037]
   part of: translation at postsynapse [PMID 25211037]

Gene products: Rpl13